MNXR157324: Fatty Acid Beta Oxidation (C11Br->C9Br), Peroxisomal

Reaction: NADH (MNXM10) + 4,8-dimethylnonanoyl-CoA (MNXM1104447) + propanoyl-CoA (MNXM1364266) + H(+) (MNXM1) + H2O2 (MNXM732620) = CoA (MNXM727276) + O2 (MNXM735438) + 2,6,10-Trimethyl Undecanoyl Coenzyme A (MNXM744923) + NAD(+) (MNXM8) + H2O (WATER)
Mass and charge balanced.
Compounds:
- NADH (MNXM10; chebi:57945), C21H27N7O14P2, charge -2, SMILES NC(=O)C1=CN([C@@H]2O[C@H](COP(=O)([O-])OP(=O)([O-])OC[C@H]3O[C@@H](N4C=NC5=C4N=CN=C5N)[C@H](O)[C@@H]3O)[C@@H](O)[C@H]2O)C=CC1
- 4,8-dimethylnonanoyl-CoA (MNXM1104447; chebi:77061), C32H52N7O17P3S, charge -4, SMILES CC(C)CCCC(C)CCC(=O)SCCNC(=O)CCNC(=O)[C@H](O)C(C)(C)COP(=O)([O-])OP(=O)([O-])OC[C@H]1O[C@@H](N2C=NC3=C2N=CN=C3N)[C@H](O)[C@@H]1OP(=O)([O-])[O-]
- propanoyl-CoA (MNXM1364266; chebi:57392), C24H36N7O17P3S, charge -4, SMILES CCC(=O)SCCNC(=O)CCNC(=O)[C@H](O)C(C)(C)COP(=O)([O-])OP(=O)([O-])OC[C@H]1O[C@@H](N2C=NC3=C2N=CN=C3N)[C@H](O)[C@@H]1OP(=O)([O-])[O-]
- H(+) (MNXM1; mnx:PROTON), H, charge 1, SMILES [H+]
- H2O2 (MNXM732620; chebi:16240), H2O2, charge 0, SMILES [H]OO[H]
- CoA (MNXM727276; chebi:57287), C21H32N7O16P3S, charge -4, SMILES CC(C)(COP(=O)([O-])OP(=O)([O-])OC[C@H]1O[C@@H](N2C=NC3=C2N=CN=C3N)[C@H](O)[C@@H]1OP(=O)([O-])[O-])[C@@H](O)C(=O)NCCC(=O)NCCS
- O2 (MNXM735438; chebi:15379), O2, charge 0, SMILES O=O
- 2,6,10-Trimethyl Undecanoyl Coenzyme A (MNXM744923; biggM:tmuncoa), C35H58N7O17P3S, charge -4, SMILES CC(C)CCCC(C)CCCC(C)C(=O)SCCNC(=O)CCNC(=O)[C@H](O)C(C)(C)COP(=O)([O-])OP(=O)([O-])OC[C@H]1O[C@@H](N2C=NC3=C(N)N=CN=C32)[C@H](O)[C@@H]1OP(=O)([O-])[O-]
- NAD(+) (MNXM8; chebi:57540), C21H26N7O14P2, charge -1, SMILES NC(=O)C1=CC=C[N+]([C@@H]2O[C@H](COP(=O)([O-])OP(=O)([O-])OC[C@H]3O[C@@H](N4C=NC5=C4N=CN=C5N)[C@H](O)[C@@H]3O)[C@@H](O)[C@H]2O)=C1
- H2O (WATER; mnx:WATER), H2O, charge 0, SMILES [H]O[H]

The same reaction in each source database:
- BiGG FAOXC11BRC9BRx (Fatty Acid Beta Oxidation (C11Br->C9Br), Peroxisomal): Hydrogen peroxide + Nicotinamide adenine dinucleotide - reduced + 4,8 dimethylnonanoyl-CoA + Propanoyl-CoA = Coenzyme A + H2O H2O + H+ + Nicotinamide adenine dinucleotide + O2 O2 + 2,6,10-Trimethyl Undecanoyl Coenzyme A
